dimethyl sulfide degradation I (MetaCyc pathway)

2 reactions in ModelSEED biochemistry, ordered through shared intermediates.

1. NADH + O2 + H+ + Methyl sulfide => H2O + NAD + Formaldehyde + MTTL
  dimethyl sulfide,NADH:oxygen oxidoreductase, rxn16628; EC 1.14.13.131
2. H2O + O2 + MTTL => H2O2 + Formaldehyde + H+ + H2S
  Methanethiol:oxygen oxidoreductase, rxn01350; EC 1.8.3.4

Classes: Dimethylsulfide Degradation; Sulfur Compound Metabolism; Inorganic Nutrient Metabolism; Degradation/Utilization/Assimilation

Contained in: superpathway of dimethylsulfone degradation